Relations of Homo sapiens S1PR2 in Comparative Toxicogenomics Database, through Pathway Commons
This database curates links between chemicals and genes. Its gene-to-gene pairs are inferred by rule, often only because both genes are linked to the same chemical, so the cited papers may not show a direct effect.

S1PR2 changes the state of EGFR [PMID 26518876].
S1PR2 controls expression of PTGS2 [PMID 18612546, 26518876].
S1PR2 has its state changed by SPHK1 [PMID 22251058, 26045781, 26518876].
S1PR2 is affected by 17beta-estradiol [PMID 31614463]; 5-aza-2'-deoxycytidine [PMID 17189669]; Aflatoxin B2 alpha [PMID 30157460]; FR900359 [PMID 37730182]; N(alpha)-methyl-L-tryptophan [PMID 31054353]; N-Nitrosopyrrolidine [PMID 32234424]; O-methyleugenol [PMID 32234424]; Resveratrol [PMID 23557933]; all-trans-retinoic acid [PMID 33167477]; benzo[a]pyrene [PMID 32234424]; benzo[e]pyrene [PMID 30157460]; cadmium atom [PMID 24376830]; cantharidin [PMID 32726682]; crocidolite asbestos [PMID 17331233]; diazinon [PMID 22964155]; leflunomide [PMID 28988120]; methapyrilene [PMID 30157460]; methotrexate [PMID 24449571]; nickel atom [PMID 25583101]; sphingosine 1-phosphate [PMID 26518876]; taurocholic acid [PMID 26518876]; trichostatin A [PMID 17189669]; valproic acid [PMID 29154799].